# 30S ribosomal protein S19 (rpsS, PA4259)

Organism: Pseudomonas aeruginosa PAO1
Location: Cytoplasmic
General function: cellular protein metabolic process, translation
Specific function: RNA binding, structural constituent of ribosome